DDX56: innate immunity interactions
Curated in InnateDB. Organism: Homo sapiens.

RNF2 interacts with DDX56 (physical association). anti bait coimmunoprecipitation, epithelial cell, prostate gland, PMID 24457600; affinity chromatography technology, PMID 24457600